Organism: Homo sapiens
Source: CollecTRI2
Regulator class: candidate transcription cofactor
Content: signed links from curated resources and from text mining of abstracts (ExTRI2); counts in brackets are statements of an increase or a decrease

Activated targets (17):
- CCL2 (C-C motif chemokine ligand 2): ExTRI2; PMID 27391090
- CCN2 (cellular communication network factor 2): ExTRI2; PMID 27391090
- CD274 (CD274 molecule): ExTRI2; PMID 34612587
- CD86 (CD86 molecule): ExTRI2; PMID 34612587
- CDH1 (cadherin 1): ExTRI2; PMID 27391090
- ENPP2 (ectonucleotide pyrophosphatase/phosphodiesterase 2): ExTRI2; PMID 37955612
- LAG3 (lymphocyte activating 3): ExTRI2; PMID 34612587
- LGALS9 (galectin 9): ExTRI2; PMID 34612587
- LIN28A (lin-28 RNA binding posttranscriptional regulator A): ExTRI2; PMID 27441500
- LRP1 (LDL receptor related protein 1): ExTRI2; PMID 37955612
- MMP1 (matrix metallopeptidase 1): ExTRI2; PMID 27391090
- NEO1 (neogenin 1): ExTRI2; PMID 37955612
- PDCD1 (programmed cell death 1): ExTRI2; PMID 34612587
- PLAU (plasminogen activator, urokinase): ExTRI2; PMID 27391090
- PRDM14 (PR/SET domain 14): ExTRI2; PMID 27441500
- SOX17 (SRY-box transcription factor 17): ExTRI2; PMID 27441500
- ZSCAN10 (zinc finger and SCAN domain containing 10): ExTRI2; PMID 27441500

Repressed targets (9):
- CDKN1A (cyclin dependent kinase inhibitor 1A): ExTRI2 (0 up, 3 down); PMID 18452107, 17693191, 16103086
- HSPB1 (heat shock protein family B (small) member 1): ExTRI2 (0 up, 3 down); PMID 17693191, 18452107, 16103086
- HSPB8 (heat shock protein family B (small) member 8): ExTRI2; PMID 32064881
- IGF1R (insulin like growth factor 1 receptor): ExTRI2; PMID 27241212
- RARB (retinoic acid receptor beta): ExTRI2; PMID 17693191
- RPP14 (ribonuclease P/MRP subunit p14): ExTRI2; PMID 33504946
- S100A4 (S100 calcium binding protein A4): ExTRI2 (0 up, 5 down); PMID 17693191, 18452107, 27049257, 16103086
- TNFSF10 (TNF superfamily member 10): ExTRI2 (0 up, 4 down); PMID 3624152, 23228130, 20838376, 24008770
- TP53 (tumor protein p53): ExTRI2 (2 up, 1 down); PMID 27049257, 29439259

Targets with no sign in the literature, given a positive sign by the database's default rules (5):
- ABCC1 (ATP binding cassette subfamily C member 1 (ABCC1 blood group)): ExTRI2; PMID 24092970
- IGFBP2 (insulin like growth factor binding protein 2): ExTRI2; PMID 18452107
- CDK8 (cyclin dependent kinase 8): ExTRI2; PMID 36292630
- CXCL8 (C-X-C motif chemokine ligand 8): ExTRI2; PMID 18452107
- CDKN2D (cyclin dependent kinase inhibitor 2D): ExTRI2; PMID 36292630

Regulator: PRAME (PRAME nuclear receptor transcriptional regulator)
